a 5'-hydroxy-guanosine-3'-[pre-mRNA] (cpd48536) in ModelSEED biochemistry

formula C10H12N5O8PR, charge -1; SMILES *OP(=O)([O-])O[C@H]1[C@@H](O)[C@H](n2cnc3c(=O)[nH]c(N)nc32)O[C@@H]1CO

MetaCyc 5prime-Hydroxy-Guanosine-3prime-Pre-mRNA

Formed in:
- a [pre-mRNA] containing guanosine-adenosine pair <=> a 5'-hydroxy-guanosine-3'-[pre-mRNA] + a [pre-mRNA]-3'-adenosine-2',3'-cyclophosphate (rxn57336)
- H2O + a [pre-mRNA] containing guanosine-adenosine pair <=> H+ + a 5'-hydroxy-guanosine-3'-[pre-mRNA] + a [pre-mRNA]-3'-adenosine-3'-phosphate (rxn58299)